Category: dan
Organism: Homo sapiens
Source: HGNC, functional category of intercellular communication
Parent category: ligand

Members (7):
CER1, DAND5, GREM1, GREM2, NBL1, SOST, SOSTDC1